Reaction: NADP+ + Coenzyme A + 4-Hydroxycinnamyl aldehyde <-> H+ + NADPH + 4-Coumaroyl-CoA (SABIO-RK)

Arabidopsis thaliana: cinnamoyl-CoA reductase (EC 1.2.1.44).
  4-Coumaroyl-CoA + H+ + NADPH => 4-Hydroxycinnamyl aldehyde + Coenzyme A + NADP+; rate law Michaelis-Menten; recombinant; pH 6.25, 30 °C; concentration(4-Coumaroyl-CoA) 5e-07 to 5e-06 M, kcat/Km(4-Coumaroyl-CoA) 1.2e+04 ± 3333 M^-1 s^-1, Km(4-Coumaroyl-CoA) 2.27e-06 ± 7e-08 M, concentration(unknown compound) 0.008 mg/ml, kcat 0.02717 ± 0.002667 s^-1, concentration(NADPH) 0.0001 M, Vmax 5.833e-09 ± 3e-10 mol/s
  H+ + 4-Coumaroyl-CoA + NADPH => 4-Hydroxycinnamyl aldehyde + NADP+ + Coenzyme A; rate law Michaelis-Menten; recombinant; pH 6.5, 30 °C; concentration(unknown compound) 0.00016 M, Vmax 2.6e-06 ± 1e-07 katal g^-1, Km(4-Coumaroyl-CoA) 1.37e-05 ± 1.3e-06 M, kcat 0.1 s^-1, concentration(NADPH) 0.0024 mg/ml, concentration(4-Coumaroyl-CoA) 2e-06 to 8e-05 M, kcat/Km(4-Coumaroyl-CoA) 7170 M^-1 s^-1
Arabidopsis thaliana: cinnamoyl-CoA reductase (EC 1.2.1.44), CCR1 (Q9S9N9). Source: Kinetic and inhibition studies of cinnamoyl-CoA reductase 1 from Arabidopsis thaliana (PMID 16122934).
  NADPH + H+ + 4-Coumaroyl-CoA => Coenzyme A + 4-Hydroxycinnamyl aldehyde + NADP+; rate law Michaelis-Menten; recombinant; pH 6.25, 30 °C; Km(4-Coumaroyl-CoA) 1.125e-05 ± 1.2e-07 M, concentration(NADPH) 0.0001 M, concentration(unknown compound) 0.008 mg/ml, concentration(4-Coumaroyl-CoA) 5e-07 to 5e-06 M